fructoselysine and psicoselysine degradation

Organism: Escherichia coli K-12 MG1655
Source: EcoCyc 27.1

Identifier: PWY0-521
Synonyms: fructoselysine degradation
Pathway class: Glyco-Amino Acid Degradation
Evidence: experimental
References: PMID 36624229

Summary:
Fructosamines are generated non-enzymatically by a condensation of glucose with primary amines, followed by an Amadori rearrangement. Fructoselysine appears to be metabolized by bacteria in the human hind gut [PMID 11455784]. E. coli can grow on fructoselysine or psicoselysine as the sole carbon source [PMID 14641112]. Growth on fructoselysine induces the production of the enzymes of the fructoselysine degradation pathway [PMID 12147680].

Reaction steps:
1. psicoselysine <=> D-fructosyl-L-lysine (EC 5.1.3.41; RXN0-4841)
   enzyme: fructoselysine 3-epimerase, encoded by frlC (b4474); activated by Ni2+; inhibited by Zn2+; Km D-fructosyl-L-lysine 500 µM; evidence: experimental, PMID 14641112. Note: The ratio of fructoselysine to psicoselysine at equilibrium is approximately 3 [PMID 14641112].
2. D-fructosyl-L-lysine + ATP => H+ + fructoselysine 6-phosphate + ADP (EC 2.7.1.218; RXN0-962)
   enzyme: fructoselysine 6-kinase, encoded by frlD (b3374); Km 1-deoxy-1-morpholino-D-fructose 24000 µM, fructoseglycine 80000 µM, psicoselysine 10000 µM, D-fructosyl-L-lysine 88 µM, ATP 50 µM, D-fructosyl-L-lysine 18 µM; evidence: experimental, PMID 12147680, 14641112, 23076362. Note: FrlD fructoselysine 6-kinase activity shows almost no activity toward fructose [PMID 12147680].   Experiments in [PMID 12147680, 14641112] were done with proteins from E. coli BL21(DE3).
3. fructoselysine 6-phosphate + H2O => β-D-glucose 6-phosphate + L-lysine (RXN0-963)
   enzyme: fructoselysine 6-phosphate deglycase, encoded by frlB (b3371); activated by EGTA (allosteric), EDTA (allosteric); inhibited by Zn2+; Km fructoselysine 6-phosphate 400 µM; evidence: experimental, PMID 12147680

Genes (3): frlC, frlD, frlB
